CLDN12 (claudin 12)
Signalling relations curated in SPIKE. Organism: Homo sapiens.

Interacts with: STRN4 (IP) [PMID 16169070]